Kinetic measurements of one enzymatic reaction
Oryctolagus cuniculus: glycerol-3-phosphate dehydrogenase (NAD+) (EC 1.1.1.8), GPD1 (P08507). Source: Properties of the phosphonomethyl isosteres of two phosphate ester glycolytic intermediates (PMID 4377104).
  forward direction; tissue muscle; rate law Michaelis-Menten; pH 7.5; Km(4-Hydroxy-3-oxobutylphosphonate) 0.0004 ± 5e-05 M, concentration(NADH) 0.0024 M

Reaction: NADH + H+ + 4-Hydroxy-3-oxobutylphosphonate <-> NAD+ + 3,4-Dihydroxybutylphosphonic acid (SABIO-RK)